mini-ykkC regulon
Phenylobacterium zucineum HLK1, RegPrecise 3

Biological process: Multidrug resistance
Regulator family: RF01068
Regulog: mini-ykkC - Caulobacterales
Regulator type: RNA regulatory element
Size: 1 genes in 1 operons
Method: comparative genomics reconstruction; positions are relative to the first gene's start codon

Regulated operons:
Operon ykkC
  Element: GCCGGGGACGACCCC... at -69 (score 42.7)
  ykkC (PHZ_c0240): Quaternary ammonium compound-resistance protein sugE
